Spermidine biosynthesis in Clostridium beijerinckii (strain ATCC 51743 / NCIMB 8052) (Clostridium acetobutylicum)

Class: Amine and polyamine biosynthesis

Sub-pathway: spermidine from putrescine
Step 1 of 1: Polyamine aminopropyltransferase, gene speE (Cbei_4410), UniProt A6M1N9, EC 2.5.1.16
  S-adenosyl 3-(methylsulfanyl)propylamine + putrescine = S-methyl-5'-thioadenosine + spermidine + H(+) [RHEA:12721]
  Location: Cytoplasm
  Evidence for the pathway: by sequence model
